Relations of Homo sapiens NPIPA3 in Comparative Toxicogenomics Database, through Pathway Commons

NPIPA3 is affected by all-trans-retinoic acid [PMID 33167477]; bisphenol A [PMID 37244401]; cadmium atom [PMID 35301059]; chromium(6+) [PMID 30690063]; ethylparaben [PMID 37690743]; leflunomide [PMID 28988120].